Organism: Homo sapiens
Modification: phosphorylation

Substrates and sites (the sources may list a subunit or partner of the modifying enzyme):
AR: Ser516 [SIGNOR; PMID 21157430]
E2F1: Ser403 [HPRD, KEA, PhosphoSite, SIGNOR, Sparser, phosphoELM; PMID 10428966, 17050006]
ESR1: Ser118 [SIGNOR; PMID 10949034]
NR5A1: Ser203 [SIGNOR; PMID 17901130]
POLR2A: Ser1619 [SIGNOR; PMID 14662762, 24746699]; Ser1626 [SIGNOR; PMID 14662762, 24746699]; Ser1647 [SIGNOR; PMID 14662762, 24746699]; Ser1654 [SIGNOR; PMID 14662762, 24746699]; Ser1668 [SIGNOR; PMID 14662762, 24746699]; Ser1675 [SIGNOR; PMID 14662762, 24746699]; Ser1696 [SIGNOR; PMID 14662762, 24746699]; Ser1717 [SIGNOR; PMID 14662762, 24746699]; Ser1724 [SIGNOR; PMID 14662762, 24746699]; Ser1738 [SIGNOR; PMID 14662762, 24746699]; Ser1766 [SIGNOR; PMID 14662762, 24746699]; Ser1787 [SIGNOR; PMID 14662762, 24746699]; Ser1864 [SIGNOR; PMID 14662762, 24746699]; Ser1871 [SIGNOR; PMID 14662762, 24746699]; Ser1882 [SIGNOR; PMID 14662762, 24746699]; Ser1892 [SIGNOR; PMID 14662762, 24746699]; Ser1899 [SIGNOR; PMID 14662762, 24746699]; Ser1913 [SIGNOR; PMID 14662762, 24746699]; Ser1920 [SIGNOR; PMID 14662762, 24746699]; Ser1927 [SIGNOR; PMID 14662762, 24746699]; Ser1934 [SIGNOR; PMID 14662762, 24746699]; Ser1944 [SIGNOR; PMID 14662762, 24746699]; Ser1951 [SIGNOR; PMID 14662762, 24746699]
RARA: Ser77 [RLIMS-P, SIGNOR; PMID 11955452, 16275922, 9230306]

Enzyme: ERCC3
Protein name: General transcription and DNA repair factor IIH helicase/translocase subunit XPB